A KEGG ortholog group

## Reactions catalysed
2,3-Dimethylmaleate + H2O <=> (2R,3S)-2,3-Dimethylmalate (R03069)

## Pathways
Nicotinate and nicotinamide metabolism (map00760)
Microbial metabolism in diverse environments (map01120)

## Functional classification
Enzymes > 4. Lyases > 4.2  Carbon-oxygen lyases > 4.2.1  Hydro-lyases > 4.2.1.85  dimethylmaleate hydratase

This ortholog is dimethylmaleate hydratase large subunit.
KEGG ortholog K20452
Symbol: dmdA
EC: 4.2.1.85

## Cross-references
COG: COG0065
GO: 0047868

## References
Alhapel A et al. Molecular and functional analysis of nicotinate catabolism in Eubacterium barkeri. Proc Natl Acad Sci U S A 103:12341-6 (2006) doi:10.1073/pnas.0601635103
